Pathway figure: Cholesterol metabolism network and its targeting in lung cancer
Paper: Targeted metabolism creates possibilities for lung cancer treatment in the precision tumor era. Xing Huang, et al. Respir Res. 2026 Jan 15;27(NA). PMC12892521, F4
Automatic matches of the figure's words to Homo sapiens gene names (unchecked): CYP7B1, ABCA1, ABCG1, LDLR, LCAT, CYP7A1, CH25H, PTEN, SQLE, HMGCR, SLC25A20, MYC

Caption: Cholesterol metabolism network and its targeting in lung cancer. The diagram summarizes the major pathways of cholesterol homeostasis: uptake via LDLR, de novo synthesis regulated by SREBP and HMGCR, efflux via ABC transporters, and esterification by ACAT. Dysregulation of this network promotes lung cancer progression and immune evasion. Targeting these pathways with statins, LXR agonists, or ACAT inhibitors can disrupt cholesterol-dependent signaling and membrane integrity, offering a strategic approach to inhibit tumors and modulate the immune microenvironment
